Cytochromes-CL-Red (cpd26791) in ModelSEED biochemistry

formula FeR, charge 2; SMILES [*][Fe+2]

Synonyms: Fe3-siderophores; a ferric-siderophore complex; a reduced cytochrome cL; a siderophore-bound Fe(III); an Fe3+-siderophore; an iron(III) chelate

MetaCyc Cytochromes-CL-Red, Fe3-siderophores

Formed in:
- 2 Cytochromes-CL-Ox + Primary-Alcohols <=> 2 H+ + Aldehydes + 2 Cytochromes-CL-Red (rxn21641, EC 1.1.2.7)
- Methanol + 2 Cytochromes-CL-Ox <=> Formaldehyde + 2 H+ + 2 Cytochromes-CL-Red (rxn23811, EC 1.1.2.7, 1.1.2.e)
- NADP + H+ + 2 Fe+2 + 2 Siderophore <=> NADPH + 2 Cytochromes-CL-Red (rxn41231, EC 1.16.1.9)
- H2O [inside] + ATP [inside] + Cytochromes-CL-Red [outside] => ADP [inside] + Phosphate [inside] + H+ [inside] + Cytochromes-CL-Red [inside] (rxn41239, EC 7.2.2.k)
- NAD + H+ + 2 Fe2-siderophores <=> NADH + 2 Cytochromes-CL-Red (rxn42630, EC 1.16.1.7)
- Cytochromes-CL-Red [outside] <=> Cytochromes-CL-Red [inside] (rxn43841)
- H+ + NAD-P-OR-NOP + 2 Fe2-siderophores <=> 2 Cytochromes-CL-Red + NADH-P-OR-NOP (rxn45867, EC 1.16.1.10)
- 2-Chloroethanol + 2 Cytochromes-CL-Ox <=> 2 H+ + 2-Chloroethanal + 2 Cytochromes-CL-Red (rxn45955)
- H+ + 2 Fe+2 + NAD-P-OR-NOP + 2 Siderophore <=> 2 Cytochromes-CL-Red + NADH-P-OR-NOP (rxn58407)
- NADP + H+ + 2 Fe2-siderophores <=> NADPH + 2 Cytochromes-CL-Red (rxn58608)
- NAD + H+ + 2 Fe+2 + 2 Siderophore <=> NADH + 2 Cytochromes-CL-Red (rxn58745)
- H+ [inside] + Cytochromes-CL-Red [outside] <=> H+ [outside] + Cytochromes-CL-Red [inside] (rxn59303)